Regulon: IscR regulon
Species: Ralstonia eutropha JMP134
Database: RegPrecise 3
Biological process: Iron-sulfur cluster biogenesis
Effector: Iron-sulfur cluster redox state
Regulator family: Rrf2
Regulator locus tag: Reut_A1057
Regulog: IscR - Ralstonia
Regulator type: Transcription factor
Regulation mode: repressor
Size: 9 genes in 1 operons
Method: comparative genomics reconstruction; positions are relative to the first gene's start codon

Regulated operons:
- iscR-iscS-iscU-iscA-RSc1022-hscB-hscA-fdx-yhfJ. Sites: GTAGTTGACTGAAATAGTCGGGTAC at -66 (score 6.9); ATACTTGACGGAAACGATCAAGTAT at -37 (score 6.8). Genes: iscR (Reut_A1057): Iron-sulfur cluster regulator IscR; iscS (Reut_A1058): Cysteine desulfurase (EC 2.8.1.7), IscS subfamily; iscU (Reut_A1059): Iron-sulfur cluster assembly scaffold protein IscU; iscA (Reut_A1060): Iron binding protein IscA for iron-sulfur cluster assembly; RSc1022 (Reut_A1061): hypothetical protein; hscB (Reut_A1062): Chaperone protein HscB; hscA (Reut_A1063): Chaperone protein HscA; fdx (Reut_A1064): ferredoxin, 2Fe-2S type, ISC system; yhfJ (Reut_A1065): putative Fe-S cluster assembly protein.
